AMP biosynthesis via de novo pathway in Drosophila erecta (Fruit fly)

Class: Purine metabolism

Sub-pathway: AMP from IMP
Step 1 of 2: Adenylosuccinate synthetase, gene GG15093, UniProt B3P321, EC 6.3.4.4
  IMP + L-aspartate + GTP = N(6)-(1,2-dicarboxyethyl)-AMP + GDP + phosphate + 2 H(+) [RHEA:15753]
  Cofactors: Mg(2+)
  Location: Cytoplasm
  Evidence for the pathway: by sequence model
